Ornithine decarboxylase antizyme 2 (gene OAZ2, UniProt O95190, HMDBP10710, locus 15q22.31); also called AZ2, ODC-Az 2

Organism: Homo sapiens
Type: enzyme
General function: Involved in enzyme inhibitor activity
Specific function: Binds to, and destabilizes, ornithine decarboxylase. Does not accelerate ornithine decarboxylase degeneration
Domains: ODC_AZ (PF02100)

Associated metabolites
Ornithine (PMID 17139284, 17016423)

Gene Ontology
Function: enzyme regulator activity; enzyme inhibitor activity; ornithine decarboxylase inhibitor activity

References
PMID 9782076, PMID 10352227